Pathway figure: Coming together of allosteric and phosphorylation mechanisms in the molecular integration of A2A heteroreceptor complexes in the dorsal and ventral striatal-pallidal GABA neurons
Paper: The coming together of allosteric and phosphorylation mechanisms in the molecular integration of A2A heteroreceptor complexes in the dorsal and ventral striatal-pallidal GABA neurons. Dasiel O. Borroto-Escuela, et al. Pharmacol Rep. 2021;73(4):1096-1108. PMC8413191, F2

Caption: Cocaine, A2AR and STEP interactions activating STEP in the dorsal striatum can be increased through enhanced allosteric receptor–receptor interactions in A2AR-FGFR1 heteroreceptor complexes in the dorsal striatal-pallidal GABA neurons with the A2AR protomer activation increasing FGFR1 signaling. In particular, the enhanced activity of the RAS/MAPK pathway (ERK1/2) of FGFR1 can activate transcription factors linked to the formation of STEP, PP1 and/or their interacting proteins. As a result of these transcription factors, enhanced activation of STEP can develop which can be one mechanism for the ability of the A2AR protomer to enhance STEP activity in the dorsal striatal-pallidal GABA pathway. Thus, an increased excitatory synaptic down-regulation can develop in these GABA neurons
